Relations of Homo sapiens LINC01571 in Comparative Toxicogenomics Database, through Pathway Commons

LINC01571 is affected by propofol [PMID 35238236]; titanium dioxide [PMID 34973136].